MNXR153711: reaction in the MetaNetX namespace

Reaction: 6-phospho-D-glucono-1,5-lactone (MNXM1104491) + Coenzyme ferredoxin 420-2 (reduced) (MNXM89983) = D-glucose 6-phosphate (MNXM1364111) + Coenzyme ferredoxin 420-2 (oxidized) (MNXM735034)
Not balanced or not checked.

The same reaction in each source database:
- BiGG G6PDH3: 6-phospho-D-glucono-1,5-lactone + Coenzyme ferredoxin 420-2 (reduced) = D-Glucose 6-phosphate + Coenzyme ferredoxin 420-2 (oxidized)
